Torres2019 - Contextualized P. pastoris GSMM under glucose growth and various oxygenation levels (BioModels MODEL1910040001): Galactose metabolism
Organism: Komagataella pastoris
5 reactions and 4 genes.

1. alpha-D-glucoside glucohydrase, EC 3.2.1.20
   H2O + D-Gal-alpha-1->6D-Glucose => D-Glucose + D-Galactose  (cytosol)

2. Galactosylglycerol galactohydrolase, EC 3.2.1.22
   H2O + Galactosylglycerol <=> Glycerol + D-Galactose  (cytosol)

3. phosphoglucomutase, EC 5.4.2.2
   alpha-D-Glucose 6-phosphate => alpha-D-Glucose 1-phosphate  (cytosol)
   Genes: COBRAProtein881 [PAS_chr1-4_0264] or COBRAProtein882 [PAS_chr2-1_0771]

4. UTP-glucose-1-phosphate uridylyltransferase, EC 2.7.7.9
   H+ + UTP + alpha-D-Glucose 1-phosphate => Diphosphate + UDP-glucose  (cytosol)
   Genes: COBRAProtein778 [PAS_chr1-3_0122]

5. UDPglucose 4-epimerase, EC 5.1.3.2
   UDP-glucose <=> UDPgalactose  (cytosol)
   Genes: COBRAProtein267 [FN392322.1583228...1584412]